Pyrimidine metabolism (UTP and CTP de novo biosynthesis) in Lactiplantibacillus plantarum
Subsystem of Ankrah2021 - Genome scale metabolic model of Drosophila gut microbe Lactobacillus plantarum (BioModels MODEL2002040006), a genome-scale metabolic model of Lactiplantibacillus plantarum. It holds 4 reactions and 4 genes.

- ATP + UMP ⇌ ADP + UDP in the cytoplasm. UMP kinase (EC 2.7.4.14), encoded by LpDm1_0280.
- ATP + UDP ⇌ ADP + UTP in the cytoplasm. Nucleoside-diphosphate kinase (ATP:UDP) (EC 2.7.4.6), encoded by LpDm1_2201.
- ATP + Ammonium + UTP ⇌ ADP + CTP + 2 H+ + Phosphate in the cytoplasm. CTP synthase  NH3 (EC 6.3.4.2), encoded by LpDm1_0752 or LpDm1_1260.
- ATP + L-Glutamine + H2O + UTP → ADP + CTP + L-Glutamate + 2 H+ + Phosphate in the cytoplasm. CTP synthase (glutamine) (EC 6.3.4.2), encoded by LpDm1_0752 or LpDm1_1260.